# SCF(TIR1) ubiquitin ligase complex, variant CUL2-RBX1B-ASK7
Organism: Arabidopsis thaliana
Complex Portal accession: CPX-1584
Also called: CRL1 complex; Cullin-RING Ligase 1 complex; Cullin-RING ubiquitin Ligase 1 complex; Cullin-Really Interesting New Gene E3 Ligase 1; Cullin-RING E3 ubiquitin ligase 1; SCF-TIR1 ubiquitin-ligase complex
Assembly: Heterotetramer

SCF-TIR1 is a member of the SCF (Skp1-Cullin-F-box) E3 ubiquitin ligase family, which catalyse the last step of ubiquitination cascade, promoting transfer of ubiquitin from an E2 enzyme to form a covalent bond with a substrate lysine. It perceives auxin signal and degrades Aux/IAA transcription repressors.

Properties: CUL2 is elongated and functions as a scaffold in the complex. ASK7 binds to the N-terminal region of CUL2 and acts as an adapter recruiting the F-box protein TIR1 which binds to indole-3-acetic acid (IAA) and the substrate, Aux/IAA transcription repressors. RBX1B binds to the C-terminal cullin-homology domain of CUL2 and recruits E2 enzyme. The leucine-rich repeat domain of TIR1 contains an inositol hexakisphosphate co-factor and recognizes auxin and the Aux/IAA polypeptide substrate through a single surface pocket. Anchored to the base of the TIR1 pocket, auxin binds to a partially promiscuous site. Docked on top of auxin, the Aux/IAA substrate peptide occupies the rest of the TIR1 pocket and completely encloses the hormone-binding site. By filling in a hydrophobic cavity at the protein interface, auxin enhances the TIR1-substrate interactions by acting as a molecular glue.

Gene Ontology: response to auxin (GO:0009733); SCF ubiquitin ligase complex (GO:0019005); auxin-activated signaling pathway (GO:0009734)

Components:
- myo-inositol hexakisphosphate (CHEBI:17401), 1 copy
- zinc(2+) (CHEBI:29105), 3 copies
- TIR1 (Protein TRANSPORT INHIBITOR RESPONSE 1, UniProt Q570C0), 1 copy
- ASK7 (SKP1-like protein 7, UniProt Q9LSY0), 1 copy
- RBX1B (RING-box protein 1b, UniProt Q9M2B0), 1 copy
- CUL2 (Cullin-2, UniProt Q9SRZ0), 1 copy

Ligands: indole-3-acetic acid (IAA) (CHEBI:16411)
EC: 2.3.2.27
Evidence: biological system reconstruction evidence based on inference from background scientific knowledge used in manual assertion (ECO:0005547)
References: PMID 21554755, PMID 17410169